Starch + H2O <=> 1,4-alpha-D-Glucan + alpha-D-Glucose
KEGG reaction R06158

## Equation
Starch + H2O <=> 1,4-alpha-D-Glucan + alpha-D-Glucose

## Compounds
H2O (C00001, H2O)
alpha-D-Glucose (C00267, C6H12O6)

## Enzymes
amylo-alpha-1,6-glucosidase (EC 3.2.1.33)

## Comment
Same as: R02109
